# Equatorial segment;Mid piece
Organism: Homo sapiens
Source: HPA subcellular, additional location

Members (5):
- CLGN, KRT31, KRT33A, KRT33B, KRT34